IMP biosynthesis via de novo pathway in Mycobacterium sp. (strain KMS)

Class: Purine metabolism

Sub-pathway: 5-amino-1-(5-phospho-D-ribosyl)imidazole-4-carboxamide from 5-amino-1-(5-phospho-D-ribosyl)imidazole-4-carboxylate
Step 1 of 2: Phosphoribosylaminoimidazole-succinocarboxamide synthase, gene purC (Mkms_4648), UniProt A1ULY1, EC 6.3.2.6
  5-amino-1-(5-phospho-D-ribosyl)imidazole-4-carboxylate + L-aspartate + ATP = (2S)-2-[5-amino-1-(5-phospho-beta-D-ribosyl)imidazole-4-carboxamido]succinate + ADP + phosphate + 2 H(+) [RHEA:22628]
  Evidence for the pathway: by sequence model

Sub-pathway: 5-formamido-1-(5-phospho-D-ribosyl)imidazole-4-carboxamide from 5-amino-1-(5-phospho-D-ribosyl)imidazole-4-carboxamide (10-formyl THF route)
Step 1 of 1: Bifunctional purine biosynthesis protein PurH, gene purH (Mkms_4405), UniProt A1UL88, EC 2.1.2.3, 3.5.4.10
  (6R)-10-formyltetrahydrofolate + 5-amino-1-(5-phospho-beta-D-ribosyl)imidazole-4-carboxamide = 5-formamido-1-(5-phospho-D-ribosyl)imidazole-4-carboxamide + (6S)-5,6,7,8-tetrahydrofolate [RHEA:22192]
  IMP + H2O = 5-formamido-1-(5-phospho-D-ribosyl)imidazole-4-carboxamide [RHEA:18445]
  Evidence for the pathway: by sequence model

Sub-pathway: IMP from 5-formamido-1-(5-phospho-D-ribosyl)imidazole-4-carboxamide
Step 1 of 1: Bifunctional purine biosynthesis protein PurH, gene purH (Mkms_4405), UniProt A1UL88, EC 2.1.2.3, 3.5.4.10
  (6R)-10-formyltetrahydrofolate + 5-amino-1-(5-phospho-beta-D-ribosyl)imidazole-4-carboxamide = 5-formamido-1-(5-phospho-D-ribosyl)imidazole-4-carboxamide + (6S)-5,6,7,8-tetrahydrofolate [RHEA:22192]
  IMP + H2O = 5-formamido-1-(5-phospho-D-ribosyl)imidazole-4-carboxamide [RHEA:18445]
  Evidence for the pathway: by sequence model
